Organism: Homo sapiens

Receptors in cell-cell communication lists:
1. TLR9 (Toll-like receptor 9): listed by MetaLinksDB; metabolite binding; score 984; metabolite inhibition

Ligand: Chloroquine